Lysyl-tRNA synthetase, cytoplasmic (KRS1, YDR037W, UniProt P15180); also called Lysine--tRNA ligase, LysRS

Organism: Saccharomyces cerevisiae S288C
EC: 6.1.1.6
Location: Cytoplasm
General function: Involved in nucleotide binding
Specific function: ATP + L-lysine + tRNA(Lys) = AMP + diphosphate + L-lysyl-tRNA(Lys)

Reactions:
Adenosine triphosphate + tRNA(Lys) + L-Lysine => Adenosine monophosphate + Pyrophosphate + Lys-tRNA(Lys)

Metabolites:
Adenosine monophosphate; Adenosine triphosphate; Pyrophosphate; L-Lysine

Gene Ontology:
Component: cell part; intracellular part; cytoplasm
Function: ligase activity; binding; nucleoside binding; purine nucleoside binding; adenyl nucleotide binding; nucleic acid binding; adenyl ribonucleotide binding; lysine-tRNA ligase activity; ATP binding; ligase activity, forming carbon-oxygen bonds; ligase activity, forming aminoacyl-tRNA and related compounds; aminoacyl-tRNA ligase activity; catalytic activity; nucleotide binding
Process: RNA metabolic process; ncRNA metabolic process; tRNA metabolic process; biosynthetic process; tRNA aminoacylation; tRNA aminoacylation for protein translation; macromolecule biosynthetic process; cellular macromolecule biosynthetic process; translation; lysyl-tRNA aminoacylation; metabolic process; cellular macromolecule metabolic process; macromolecule metabolic process

References:
PMID 2903861, PMID 2046655, PMID 9169867, PMID 1505029, PMID 7895733, PMID 9298649, PMID 17330950, PMID 17287358, PMID 17563356, PMID 18407956